Text mining of the figure suggests these Homo sapiens genes: CDC42, TPK1, CST5
Text mining of the figure suggests these Mus musculus genes: Cdc42, Tpk1, Hst7

Caption: Scheme of the signal transduction pathways that control C. albicans cell cycle and morphogenesis. Proteins are color coded as follows: GTPases (red), guanidine exchange factor (GEF) (green), GTPase activating protein (GAP) (brown), mitogen-activated protein kinase (MAPK) cascade (light brown), cAMP pathway (blue and pink). MAPK, MAP kinase; MAPKK, MAPK kinase; MAPKKK, MAPKK kinase. Filled boxes correspond to proteins harboring CUG-residues, and therefore subjected to ambiguous decoding.
Paper: Ser or Leu: structural snapshots of mistranslation in Candida albicans. Zsuzsa Sárkány, et al. Front Mol Biosci. 2014;1:27. PMC4428446, F2
Pathway figure: Scheme of the signal transduction pathways that control C
